Reaction: 2-Hydroxyhepta-2-4-dienedioate (MNXM146251) + H2O (WATER) = 2,4-Dihydroxyhept-2-enedioate (MNXM730267)
Not balanced or not checked.
Compounds:
- 2-Hydroxyhepta-2-4-dienedioate (MNXM146251; biggM:2hh24dd)
- H2O (WATER; mnx:WATER), H2O, charge 0, SMILES [H]O[H]
- 2,4-Dihydroxyhept-2-enedioate (MNXM730267; biggM:24dhhed)

The same reaction in each source database:
- BiGG: 2,4-Dihydroxyhept-2-enedioate = H2O H2O + 2-Hydroxyhepta-2-4-dienedioate

Names: 2hh24dd hydratase

Source identifiers: BiGG 2HH24DDH1
MetaNetX MNXR137939
